Organism: Homo sapiens

Receptors in cell-cell communication lists:
1. ITGA1 (Integrin alpha-1): listed by CellTalkDB, EMBRACE (via LIANA), LRdb, NicheNet v2, OmniPath ligrecextra, Ramilowski 2015, iTALK; putative; stimulation; PMID 32196115
2. ITGA2 (Integrin alpha-2): listed by CellTalkDB, EMBRACE (via LIANA), LRdb, NicheNet v2, OmniPath ligrecextra, Ramilowski 2015, iTALK; putative; stimulation; PMID 32196115
3. ITGB1 (Integrin beta-1): listed by CellTalkDB, EMBRACE (via LIANA), LRdb, NicheNet v2, OmniPath ligrecextra, Ramilowski 2015, iTALK; putative; stimulation; PMID 32196115
4. ITGA10+ITGB1: listed by CellChatDB (via LIANA), CellChatDB v2, CellPhoneDB (via LIANA), ICELLNET (via LIANA), LIANA consensus, OmniPath ligrecextra; COLLAGEN signalling; ecm-receptor; KEGG: hsa04512; PMID 15147720, 21421911, 16988024, 26857815
5. ITGA11+ITGB1: listed by CellChatDB (via LIANA), CellChatDB v2, CellPhoneDB (via LIANA), ICELLNET (via LIANA), LIANA consensus, OmniPath ligrecextra; COLLAGEN signalling; ecm-receptor; KEGG: hsa04512; PMID 15147720, 21421911, 16988024, 26857815
6. ITGA2+ITGB1: listed by CellChatDB (via LIANA), CellChatDB v2, CellPhoneDB (via LIANA), ICELLNET (via LIANA), LIANA consensus, OmniPath ligrecextra; COLLAGEN signalling; ecm-receptor; KEGG: hsa04512; PMID 15147720, 21421911, 16988024, 26857815
7. ITGA1+ITGB1: listed by CellChatDB (via LIANA), CellChatDB v2, CellPhoneDB (via LIANA), ICELLNET (via LIANA), LIANA consensus; COLLAGEN signalling; ecm-receptor; KEGG: hsa04512
8. CD44 (CD44 antigen): listed by CellChatDB (via LIANA), CellChatDB v2, LIANA consensus, OmniPath ligrecextra; COLLAGEN signalling; ecm-receptor; KEGG: hsa04512; stimulation
9. GP6 (Platelet glycoprotein VI): listed by CellChatDB (via LIANA), CellChatDB v2, LIANA consensus, OmniPath ligrecextra; COLLAGEN signalling; ecm-receptor; KEGG: hsa04512; stimulation
10. ITGA3+ITGB1: listed by CellChatDB (via LIANA), CellChatDB v2, LIANA consensus, OmniPath ligrecextra; COLLAGEN signalling; ecm-receptor; KEGG: hsa04512
11. ITGA9+ITGB1: listed by CellChatDB (via LIANA), CellChatDB v2, LIANA consensus, OmniPath ligrecextra; COLLAGEN signalling; ecm-receptor; KEGG: hsa04512
12. ITGAV+ITGB8: listed by CellChatDB (via LIANA), CellChatDB v2, LIANA consensus, OmniPath ligrecextra; COLLAGEN signalling; ecm-receptor; KEGG: hsa04512
13. SDC1 (Syndecan-1): listed by CellChatDB (via LIANA), CellChatDB v2, LIANA consensus, OmniPath ligrecextra; COLLAGEN signalling; ecm-receptor; KEGG: hsa04512; stimulation
14. SDC4 (Syndecan-4): listed by CellChatDB (via LIANA), CellChatDB v2, OmniPath ligrecextra; COLLAGEN signalling; ecm-receptor; KEGG: hsa04512; stimulation
15. ITGB1+ITGA1: listed by CellPhoneDB v5, ICELLNET v2; Adhesion by Collagen/Integrin; adhesion-adhesion; ECM interaction: COL; PMID 15147720, 26857815, 16988024, 21421911
16. ITGB1+ITGA10: listed by CellPhoneDB v5, ICELLNET v2; Adhesion by Collagen/Integrin; adhesion-adhesion; ECM interaction: COL; PMID 15147720, 26857815, 16988024, 21421911
17. ITGB1+ITGA11: listed by CellPhoneDB v5, ICELLNET v2; Adhesion by Collagen/Integrin; adhesion-adhesion; ECM interaction: COL; PMID 15147720, 26857815, 16988024, 21421911
18. ITGB1+ITGA2: listed by CellPhoneDB v5, ICELLNET v2; Adhesion by Collagen/Integrin; adhesion-adhesion; ECM interaction: COL; PMID 15147720, 26857815, 16988024, 21421911
19. DDR1 (Epithelial discoidin domain-containing receptor 1): listed by ICELLNET v2; ECM interaction: COL; PMID 16626936, 9659900
20. ITGA10 (Integrin alpha-10): listed by NicheNet v2
21. ITGA11 (Integrin alpha-11): listed by NicheNet v2

Ligand: COL6A2
Protein name: Collagen alpha-2(VI) chain